IMP biosynthesis via salvage pathway in Escherichia coli O6:H1 (strain CFT073 / ATCC 700928 / UPEC)

Class: Purine metabolism

Sub-pathway: IMP from hypoxanthine
Step 1 of 1: Hypoxanthine phosphoribosyltransferase, gene hpt (c0154), UniProt P0A9M3, EC 2.4.2.8
  hypoxanthine + 5-phospho-alpha-D-ribose 1-diphosphate => IMP + diphosphate [RHEA:17973]
  guanine + 5-phospho-alpha-D-ribose 1-diphosphate => GMP + diphosphate [RHEA:25424]
  Cofactors: Mg(2+)
  Location: Cytoplasm
  Function: Purine salvage pathway enzyme which catalyzes the transfer of the ribosyl-5-phosphate group from 5-phospho-alpha-D-ribose 1-diphosphate (PRPP) to the N9 position of hypoxanthine to yield IMP (inosine 5'-monophosphate). To a lesser extent, can also act on guanine leading to GMP, but shows a highly less efficient activity with xanthine.
  Evidence for the pathway: by similarity

Sub-pathway: IMP from inosine
Step 1 of 1: Guanosine-inosine kinase, gene gsk (c0597), UniProt P0AEW7, EC 2.7.1.73
  guanosine + ATP = GMP + ADP + H(+) [RHEA:27710]
  inosine + ATP = IMP + ADP + H(+) [RHEA:21140]
  Cofactors: Mg(2+)
  Function: Catalyzes the phosphorylation of guanosine and inosine to GMP and IMP, respectively.
  Evidence for the pathway: by sequence model
